ABA Biosynthesis, Degradation, and Conjugation
Abscisic acid transcriptomic signaling varies with grapevine organ. Supakan Rattanakon, et al. BMC Plant Biol. 2016;16:72. PMC4802729, F2

ABA Biosynthesis, Degradation, and Conjugation. The profiles of the log2 ratio (ABA/Control) of the transcript abundance of the genes (probesets) matched to each enzyme in the ABA metabolic pathway are shown as heat maps in the boxes. Boxes from left to right are berries (B), shoot tips (S), leaves (L), roots (R), and cell cultures (C), respectively. EC numbers and all abbreviations are: 1.13.11.51 (NCED: nine-cis-epoxycarotenoid dioxygenase), 1.1.1.288 (xanthoxin dehydrogenase), 1.2.3.14 (AAO3: abscisic aldehyde oxidase), 1.14.13.93 (ABAHase: ABA 8′-hydroxylase), 2.4.1.263 (ABA-UGT: abscisate beta-glucosyltransferase), 3.2.1.175 (β-D-glucopyranosyl abscisate β-glucosidase), ABA-GE: ABA-glucose ester, ABCG: ATP-binding cassette subfamily G. All current V1 IDs for a-r found in Additional file are: a = EnsemblPlants:VIT_19s0093g00550, b = EnsemblPlants:VIT_10s0003g03750, c = EnsemblPlants:VIT_05s0051g00670, d = EnsemblPlants:VIT_13s0019g01010, e = EnsemblPlants:VIT_06s0009g00770, f = EnsemblPlants:VIT_06s0004g05050, g = EnsemblPlants:VIT_03s0063g00380, h = EnsemblPlants:VIT_02s0087g00710, i = EnsemblPlants:VIT_06s0004g01430, j = EnsemblPlants:VIT_01s0011g00760, k = EnsemblPlants:VIT_17s0000g02680, l = EnsemblPlants:VIT_12s0034g00160, m = EnsemblPlants:VIT_12s0055g00020, n = EnsemblPlants:VIT_12s0055g00030, o = EnsemblPlants:VIT_03s0063g00040, p = EnsemblPlants:VIT_18s0072g01220, q = EnsemblPlants:VIT_09s0002g05400, r = EnsemblPlants:VIT_18s0166g00080. * indicate the significant genes from the Tukey Post-Hoc test (p ≤ 0.05)
